Organism: Bacillus clausii KSM-K16
Source: RegPrecise 3
Regulator type: Transcription factor
Regulation mode: repressor
Size: 3 genes in 1 operons
Method: comparative genomics reconstruction; positions are relative to the first gene's start codon

Regulated operons:
- msmE-msmF-msmG. Sites: ATACGAAAACGTTTACTCCC at 4 (score 5.6); TAACGTAAACGTTTACTATA at 35 (score 6.3). Genes: msmE (ABC3496): Multiple sugar ABC transporter, substrate-binding protein; msmF (ABC3497): Multiple sugar ABC transporter, membrane-spanning permease protein MsmF; msmG (ABC3498): Multiple sugar ABC transporter, membrane-spanning permease protein MsmG.

Regulon: BH1516 regulon
Biological process: Maltose utilization
Regulator family: LacI
Regulator locus tag: ABC3478
Regulog: BH1516 - Bacillales
